Pathway figure: The PI3K-Akt-mTOR signaling by bioactive sphingolipids
Paper: The Cross-Talk Between Sphingolipids and Insulin-Like Growth Factor Signaling: Significance for Aging and Neurodegeneration. Henryk Jęśko, et al. Mol Neurobiol. 2019;56(5):3501-3521. PMC6476865, F2
Possible Homo sapiens genes, matched automatically to the figure's text: S1PR1, CERK, S1PR3, S1PR2, RHEB, PAM

Caption: Modulation of the PI3K-Akt-mTOR signaling by bioactive sphingolipids. Bi-directional interactions with cellular stress, aging, and neurodegeneration. Selected enzymes of sphingolipid metabolism with known significance for the modification of the aging process are shown. Akt, protein kinase B; C1P, ceramide-1-phosphate; Cer, ceramide; CerK, ceramide kinase; CerS (LASS), ceramide synthase; HIF-1α, hypoxia-inducible factor-1α; IGF-IR, insulin-like growth factor receptor; IKK, inhibitor of NF-κB kinase; mTORC1, mammalian (or: mechanistic) target of rapamycin complex 1; NF-κB, nuclear factor κB; PAM, protein associated with Myc; PI3K, class I phosphoinositide 3-kinase; PLD, phospholipase D; Rheb, Ras homolog enriched in the brain; RNS, reactive nitrogen species; ROS, reactive oxygen species; S1P, sphingosine-1-phosphate; S1PR, cell surface G protein-binding S1P receptors; Sph, sphingosine; SphK, sphingosine kinase(s); TSC, tuberous sclerosis protein. symbols denote varied/ambiguous influence (e.g., depending on the cell model used, the presence of RNS has been found to either activate or inhibit IKKβ). The scheme skips additional interactions, such as the links between ceramide itself and stress, the inhibitory phosphorylation of TSC1 by IKKβ, or feedback influences of mTOR on PI3K-Akt. Sphingolipids can modulate mTOR in multiple ways, potentially allowing cell type/subcellular compartment-specific functioning of the S1P-mTOR branch. mTORC1 activation occurs on the surface of various organellar membranes, and details of the pathway may be different depending on the cell region. According to [, ], modified
